Curated chemical-gene interactions, Comparative Toxicogenomics Database
Organism: organism not stated

The compound results in increased activity of protein:
- RARB, RARG (PMID 18398471)

Compound: 3-((4,6-diphenoxy-1,3,5-triazin-2-yl)amino)benzoic acid (MeSH C529372)
